cannabigeroquinone
Type: natural product

Targets:
1. TRPA1 [Trpa1] (activator, agonist; pEC50 5.1; rat; PMID 38408345)
2. TRPM8 [Trpm8] (antagonist; pIC50 5.5; rat; PMID 38408345)